MNXR205512: reaction in the MetaNetX namespace

Reaction: 10 NADH + 9 FADH2 + No description = 9 FAD + 10 CoA + (11Z)-docosenoyl-CoA(4-) + 10 NAD(+) + 10 H2O
Not balanced or not checked.
Compounds:
- NADH (MNXM10; chebi:57945), C21H27N7O14P2, charge -2, SMILES NC(=O)C1=CN([C@@H]2O[C@H](COP(=O)([O-])OP(=O)([O-])OC[C@H]3O[C@@H](N4C=NC5=C4N=CN=C5N)[C@H](O)[C@@H]3O)[C@@H](O)[C@H]2O)C=CC1
- FADH2 (MNXM1105762; chebi:58307), C27H33N9O15P2, charge -2, SMILES CC1=CC2=C(C=C1C)N(C[C@H](O)[C@H](O)[C@H](O)COP(=O)([O-])OP(=O)([O-])OC[C@H]1O[C@@H](N3C=NC4=C3N=CN=C4N)[C@H](O)[C@@H]1O)C1=C(N2)C(=O)NC(=O)N1
- No description (MNXM1581076; vmhM:1accoa)
- FAD (MNXM1364149; chebi:57692), C27H33N9O15P2, charge 0, SMILES CC1=CC2=C(C=C1C)N(C[C@H](O)[C@H](O)[C@H](O)COP(=O)(O)OP(=O)(O)OC[C@H]1O[C@@H](N3C=NC4=C3N=CN=C4N)[C@H](O)[C@@H]1O)C1=NC(=O)NC(=O)C1=N2
- CoA (MNXM727276; chebi:57287), C21H32N7O16P3S, charge -4, SMILES CC(C)(COP(=O)([O-])OP(=O)([O-])OC[C@H]1O[C@@H](N2C=NC3=C2N=CN=C3N)[C@H](O)[C@@H]1OP(=O)([O-])[O-])[C@@H](O)C(=O)NCCC(=O)NCCS
- (11Z)-docosenoyl-CoA(4-) (MNXM744510; chebi:232625), C43H72N7O17P3S, charge -4, SMILES CCCCCCCCCC/C=C\CCCCCCCCCC(=O)SCCNC(=O)CCNC(=O)[C@H](O)C(C)(C)COP(=O)([O-])OP(=O)([O-])OC[C@H]1O[C@@H](N2C=NC3=C2N=CN=C3N)[C@H](O)[C@@H]1OP(=O)([O-])[O-]
- NAD(+) (MNXM8; chebi:57540), C21H26N7O14P2, charge -1, SMILES NC(=O)C1=CC=C[N+]([C@@H]2O[C@H](COP(=O)([O-])OP(=O)([O-])OC[C@H]3O[C@@H](N4C=NC5=C4N=CN=C5N)[C@H](O)[C@@H]3O)[C@@H](O)[C@H]2O)=C1
- H2O (WATER; mnx:WATER), H2O, charge 0, SMILES [H]O[H]

The same reaction in each source database:
- VMH HMR_3416: 10 Water + 10 Nicotinamide adenine dinucleotide + 10 Coenzyme A + 9 Flavin adenine dinucleotide oxidized + 11Z-Docosenoyl Coenzyme A => 10 h + 10 Nicotinamide adenine dinucleotide - reduced + 1accoa + 9 Flavin adenine dinucleotide reduced
